A KEGG ortholog group

[Reactions catalysed]
- Sucrose 6'-phosphate + H2O <=> Sucrose + Orthophosphate (R00805)
- Sucrose 6'-phosphate + H2O <=> Sucrose + Orthophosphate (R06211)

[Pathways]
- Starch and sucrose metabolism (map00500)
- Biosynthesis of secondary metabolites (map01110)

[Functional classification]
- Enzymes > 3. Hydrolases > 3.1  Acting on ester bonds > 3.1.3  Phosphoric-monoester hydrolases > 3.1.3.24  sucrose-phosphate phosphatase

This ortholog is sucrose-6-phosphatase.
KEGG ortholog K07024
Symbol: SPP
EC: 3.1.3.24

[Genes in model organisms]
- Arabidopsis thaliana (thale cress): SPP1, AT2G35840, SPP2, AT3G54270
- Oryza sativa japonica (Japanese rice): OsJ_01840, OsSPP2, 4337789
- Synechocystis sp. PCC 6803: slr0953

[Cross-references]
- COG: COG0561
- GO: 0050307

[References]
- Fieulaine S et al. The structure of a cyanobacterial sucrose-phosphatase reveals the sugar tongs that release free sucrose in the cell. Plant Cell 17:2049-58 (2005) doi:10.1105/tpc.105.031229
- Lunn JE et al. Purification, molecular cloning, and sequence analysis of sucrose-6F-phosphate phosphohydrolase from plants. Proc Natl Acad Sci U S A 97:12914-9 (2000) doi:10.1073/pnas.230430197
